Fgf3 (MGI:MGI:95517)
GO-CAM causal activity model. Organism: Mus musculus.

Annotated activities:
- Fgf3 acts causally upstream of or within thymus development [PMID 17000704]
- Fgf3 acts causally upstream of or within positive regulation of cell population proliferation [PMID 1376141]
- Fgf3 acts causally upstream of or within organ induction [PMID 12810586]
- Fgf3 acts causally upstream of or within semicircular canal morphogenesis [PMID 17601531]
- Fgf3 acts causally upstream of or within otic vesicle formation (results in formation of anatomical entity otocyst) [PMID 17601531]
- Fgf3 acts causally upstream of or within post-anal tail morphogenesis [PMID 14623822]
- Fgf3 acts causally upstream of or within fibroblast growth factor receptor signaling pathway [GO_REF:0000008]
Other statements:
- Fgf3 (located in Golgi apparatus) [PMID 7591288]
- Fgf3 (located in cytoplasm) [PMID 7591288]